SBML model, repository sybila/biodivine-boolean-models: T-LGL Survival Network 2011 Reduced Network

Publication: PMID 22102804

The blood cancer T cell large granular lymphocyte (T-LGL) leukemia is a chronic disease characterized by a clonal proliferation of cytotoxic T cells. As no curative therapy is yet known for this disease, identification of potential therapeutic targets is of immense importance. In this paper, we perform a comprehensive dynamical and structural analysis of a network model of this disease. By employing a network reduction technique, we identify the stationary states (fixed points) of the system, representing normal and diseased (T-LGL) behavior, and analyze their precursor states (basins of attraction) using an asynchronous Boolean dynamic framework. This analysis identifies the T-LGL states of 54 components of the network, out of which 36 (67%) are corroborated by previous experimental evidence and the rest are novel predictions. We further test and validate one of these newly identified states experimentally. Specifically, we verify the prediction that the node SMAD is over-active in leukemic T-LGL by demonstrating the predominant phosphorylation of the SMAD family members Smad2 and Smad3. Our systematic perturbation analysis using dynamical and structural methods leads to the identification of 19 potential therapeutic targets, 68% of which are corroborated by experimental evidence. The novel therapeutic targets provide valuable guidance for wet-bench experiments. In addition, we successfully identify two new candidates for engineering long-lived T cells necessary for the delivery of virus and cancer vaccines. Overall, this study provides a bird's-eye-view of the avenues available for identification of therapeutic targets for similar diseases through perturbation of the underlying signal transduction network.

Compartments: cytosol

Species
- GPCR : symbol S_1; initial 0; levels 0-1. G protein coupled receptors (mouse) UniProt AccessionID: P35413
- SMAD : symbol S_2; initial 0; levels 0-1. small mothers against decapentaplegic 2 UniProt AccessionID: Q15796 small mothers against decapentaplegic 3 UniProt AccessionID: P84022 (MAPK Network [1]) SMAD family member 4 small mothers against decapentaplegic 4 9 UniProt AccessionID: Q13485 Gene Name: SMAD4 Gene ID: 408
- TCR: symbol S_3; initial 0; levels 0-1. Zeta-chain (TCR) associated protein kinase 70kDa [Homo sapiens(human)] UniProt ID: Q6ISU1 Gene Name: ZAP70 NCBI Gene ID: 7535 T Cell Receptor complex coreceptors in CD8 cells For more info: http://www.ncbi.nlm.nih.gov/mesh/68019672
- MCL1: symbol S_4; initial 0; levels 0-1. myeloid cell leukemia sequence 1 (BCL2-related) UniProt AccessionID: Q07820 For more info: http://www.ncbi.nlm.nih.gov/mesh/67579095
- IAP : symbol S_5; initial 0; levels 0-1. baculoviral IAP repeat-containing 2 (BIRC2) UniProt Accession ID: Q13490 baculoviral IAP repeat-containing 3 (BIRC3) UniProt Accession ID: Q13489 baculoviral IAP repeat-containing 4 (BIRC4)
- Apoptosis : symbol S_6; initial 0; levels 0-1. Cell death
- DISC : symbol S_7; initial 0; levels 0-1. Death inducing signaling complex UniProt AcessionID: O14763 For more info: http://www.ncbi.nlm.nih.gov/mesh/?term=death+inducing+signaling+complex
- FLIP : symbol S_8; initial 0; levels 0-1. FLICE inhibitory protein/ CASP8 and FADD-like apoptosis regulator For more info: http://www.ncbi.nlm.nih.gov/mesh/68053446
- S1P: symbol S_9; initial 0; levels 0-1. Sphingosine-1-phosphate PubChem ID: 5283560 Molecular Formula: C18H38NO5P Molecular Weight: 379.471782
- P2: symbol S_10; initial 0; levels 0-1. T cell activation signal stimulation
- sFas: symbol S_11; initial 0; levels 0-1. Fas (TNF receptor superfamily, member 6)
- IFNG : symbol S_12; initial 0; levels 0-1. Interferon, gamma [Homo sapiens(human)] UniProt Accession ID: P01579 Gene Name: IFNG NCBI Gene ID: 3458
- CTLA4 : symbol S_13; initial 0; levels 0-1. cytotoxic T-lymphocyte-associated protein 4 UniProt AccessionID: P16410 Gene Name: CTLA4 Gene ID: 1493 For more info: http://www.ncbi.nlm.nih.gov/mesh/67556706
- Fas: symbol S_14; initial 0; levels 0-1. Fas (TNF receptor superfamily, member 6) Uniprot ID: P25445
- Ceramide : symbol S_15; initial 0; levels 0-1. Ceramide, a small molecule for more info: http://www.ncbi.nlm.nih.gov/mesh/68002518
- BID : symbol S_16; initial 0; levels 0-1. BH3 interacting domain death agonist [Homo sapiens (human)] UniProt Accession ID: P55957 Gene Name: BID Gene ID: 637
- Caspase: symbol S_17; initial 0; levels 0-1. Caspase3, Apoptosis cysteine related peptidase UniProt Accession ID: P42574
- CREB: symbol S_18; initial 0; levels 0-1. cAMP responsive element binding protein 1 Cyclic AMP-responsive element-binding protein 1 UniProt ID: P16220 Gene Name: CREB1 Gene ID: 1385

Logical rules
- GPCR : level 1 if S_9 = 1 and not (S_6 = 1); otherwise 0
   inputs: S1P (activates), Apoptosis  (inhibits)
   Sip activates GPCR. Apoptosis inhibits GPCR and is dominant to SiP.
- SMAD : level 1 if S_1 = 1 and not (S_6 = 1); otherwise 0
   inputs: Apoptosis  (inhibits), GPCR  (activates)
   GPCR activates SMAD. Apoptosis inhibits SMAD and is dominant to GPCR.
- TCR: level 1 if not (S_6 = 1 or S_13 = 1); otherwise 0
   inputs: Apoptosis  (inhibits), CTLA4  (inhibits)
   Apoptosis and CTLA4 inhibit TCR.
- MCL1: level 1 if not (S_6 = 1 or S_7 = 1); otherwise 0
   inputs: Apoptosis  (inhibits), DISC  (inhibits)
   Apoptosis and DISC inhibit MCL1.
- IAP : level 1 if not (S_16 = 1 or S_6 = 1); otherwise 0
   inputs: Apoptosis  (inhibits), BID  (inhibits)
   Apoptosis and BID inhibit IAP.
- Apoptosis : level 1 if S_6 = 1 or S_17 = 1; otherwise 0
   inputs: Apoptosis  (activates), Caspase (activates)
   Apoptosis and Caspase activate Apoptosis.
- DISC : level 1 if S_15 = 1 and not (S_6 = 1) or S_14 = 1 and not (S_6 = 1 or S_8 = 1); otherwise 0
   inputs: Apoptosis  (inhibits), Fas (activates), FLIP  (inhibits), Ceramide  (activates)
   Fas and Ceramide activate DISC. Apoptosis inhibits DISC and is dominant to both Fas and Ceramide. FLIP inhibits DISC and is dominant to Fas.'
- FLIP : level 1 if not (S_6 = 1 or S_7 = 1); otherwise 0
   inputs: Apoptosis  (inhibits), DISC  (inhibits)
   Apoptosis and DISC inhibit FLIP.
- S1P: level 1 if not (S_6 = 1 or S_15 = 1); otherwise 0
   inputs: Apoptosis  (inhibits), Ceramide  (inhibits)
   Apoptosis and Ceramide inhibit S1P.
- P2: level 1 if S_12 = 1 and not (S_6 = 1) or S_10 = 1 and not (S_6 = 1); otherwise 0
   inputs: Apoptosis  (inhibits), IFNG  (activates), P2 (activates)
   P2 and IFNG activate P2. Apoptosis inhibits P2 and is dominant to P2 and IFNG.
- sFas: level 1 if S_9 = 1 and not (S_6 = 1); otherwise 0
   inputs: S1P (activates), Apoptosis  (inhibits)
   S1P activates sFas. Apoptosis inhibits sFas and is dominant to S1P.
- IFNG : level 1 if not (S_6 = 1 or S_10 = 1 or S_2 = 1); otherwise 0
   inputs: Apoptosis  (inhibits), SMAD  (inhibits), P2 (inhibits)
   Apoptosis, SMAD, and P2 inhibit IFNG.
- CTLA4 : level 1 if S_3 = 1 and not (S_6 = 1); otherwise 0
   inputs: Apoptosis  (inhibits), TCR (activates)
   TCR activates CTLA4. Apoptosis inhibits CTLA4 and is dominant to TCR.
- Fas: level 1 if not (S_11 = 1 or S_6 = 1); otherwise 0
   inputs: Apoptosis  (inhibits), sFas (inhibits)
   Apoptosis and sFas inhibit Fas.
- Ceramide : level 1 if S_14 = 1 and not (S_9 = 1 or S_6 = 1); otherwise 0
   inputs: S1P (inhibits), Apoptosis  (inhibits), Fas (activates)
   Fas activates Ceramide. Apoptosis and S1p inhibit Ceramide and are dominant to Fas.
- BID : level 1 if not (S_6 = 1 or S_4 = 1); otherwise 0
   inputs: MCL1 (inhibits), Apoptosis  (inhibits)
   Apoptosis and MCL1 inhibits BID.
- Caspase: level 1 if S_7 = 1 and not (S_6 = 1) or S_16 = 1 and not (S_6 = 1 or S_5 = 1); otherwise 0
   inputs: IAP  (inhibits), Apoptosis  (inhibits), BID  (activates), DISC  (activates)
   DISC and BID activate Caspase. Apoptosis inhibits Caspase and is dominant to DISC and BID. IAP inhibits Caspase and is dominant to BID.
- CREB: level 1 if S_12 = 1 and not (S_6 = 1); otherwise 0
   inputs: Apoptosis  (inhibits), IFNG  (activates)
   IFNG activates CREB. Apoptosis inhibits CREB and is dominant to IFNG.